Organism: Homo sapiens
Source: DisGeNet, disease

Members (9):
- ADIPOQ, BDNF, DRD2, GABRA2, LEP, NGF, OPRM1, POMC, RETN

Category: Heroin Smoking